EC 1.14.13.22: cyclohexanone monooxygenase (BRENDA) (part 3 of 5)

Protein in Xanthobacter sp.: studied in [Trower 1985a, Trower 1989, Magor 1986, Trower 1985b]
Natural substrates and products in Xanthobacter sp.: 1-oxa-2-oxocycloheptane + NADPH + O2 -> ? (oxidation) [Trower 1985a]; cyclohexan-1,2-dione + NADPH + O2 -> 1-oxa-2,3-dioxo-cycloheptane + NADP+ + H2O [Trower 1985a]; cyclohexan-1,4-dione + NADPH + O2 -> 1-oxa-2,5-dioxo-cycloheptane + NADP+ + H2O [Trower 1985a]; cyclohexanone + NADPH + O2 -> 1-oxa-2-oxocycloheptane + NADP+ + H2O [Trower 1985a]; cyclohexanone + NADPH + O2 -> 1-oxa-2-oxocycloheptane + NADP+ + H2O (depending on inducing growth substrate) [Magor 1986]
Substrates and products in Xanthobacter sp.: 2-hydroxycyclohexanone + NADPH + O2 -> 1-oxa-2-oxo-3-hydroxycycloheptane + NADP+ + H2O [Trower 1985a, Trower 1989]; cyclohexanone + NADPH + O2 -> 6-hexanolide + NADP+ + H2O (product: product: epsilon-caprolactone i.e. 1-oxa-2-oxocycloheptane) [Trower 1985a, Magor 1986]; absolutely specific for NADPH as electron donor [Trower 1985a]; 2-methylcyclohexanone + NADPH + O2 -> 1-oxa-2-oxo-3-methylcycloheptane + NADP+ + H2O [Trower 1989]; cyclobutanone + NADPH + O2 -> 1-oxa-2-oxo-cyclopentane + NADP+ + H2O [Trower 1989]; cycloheptanone + NADPH + O2 -> 1-oxa-2-oxo-cyclooctane + NADP+ + H2O [Trower 1989]; cyclohexan-1,2-dione + NADPH + O2 -> 1-oxa-2,3-dioxo-cycloheptane + NADP+ + H2O [Trower 1989]; cyclohexan-1,4-dione + NADPH + O2 -> 1-oxa-2,5-dioxo-cycloheptane + NADP+ + H2O [Trower 1989]; cyclohexanone + NADPH + O2 -> 6-hexanolide + NADP+ + H2O [Trower 1989, Trower 1985b]; cyclooctanone + NADPH + O2 -> 1-oxa-2-oxo-cyclononane + NADP+ + H2O (low activity) [Trower 1989]; cyclopentanone + NADPH + O2 -> 1-oxa-2-oxo-cyclohexane + NADP+ + H2O [Trower 1989]; no activity towards straight-chain alkanones [Trower 1989, Trower 1985b]; 1-oxa-2-oxocycloheptane + NADPH + O2 -> ? (oxidation) [Magor 1986]; 2-hydroxycyclohexanone + NADPH + O2 -> 1-oxa-2-oxo-3-hydroxycycloheptane + NADP+ + H2O (no activity) [Magor 1986]; 1-phenyl-2-propanone + NADPH + O2 -> ? [Trower 1985b]; 2-phenyl-1-ethanal + NADPH + O2 -> ? [Trower 1985b]
Cofactors in Xanthobacter sp.: NADH (no activity) [Trower 1985a, Magor 1986]; NADPH (absolutely specific for NADPH as electron donor) [Trower 1985a, Trower 1985b]; FAD [Trower 1989]; FMN (involved in catalytic mechanism) [Trower 1989]; FMN (1 FMN molecule per molecule of protein) [Trower 1989, Trower 1985b]; NADPH (electron donor) [Trower 1989]; NADPH (NADPH) [Magor 1986]
Inhibitors (-) in Xanthobacter sp.: 5,5'-dithiobis(2-nitrobenzoate) [Trower 1989]; arsenate [Trower 1989]; CuCl2 [Trower 1989]; FeCl3 [Trower 1989]; p-hydroxymercuribenzoate [Trower 1989]
KM in Xanthobacter sp.: 0.0005 mM for cyclohexanone (below) [Trower 1985a, Trower 1989]; 0.0093 mM for 2-Hydroxycyclohexanone [Trower 1985a]; 0.143 mM for Cyclohexan-1,2-dione [Trower 1985a]; 0.19 mM for Cyclohexan-1,4-dione [Trower 1985a]; 0.0125 mM for NADPH [Trower 1989]
Specific activity in Xanthobacter sp.: 2.1 µmol/min/mg [Trower 1989, Trower 1985b]
Localisation in Xanthobacter sp.: cytoplasm [Trower 1985a, Trower 1989, Trower 1985b]
Subunits in Xanthobacter sp.: monomer (1 * 51000, SDS-PAGE) [Trower 1989, Trower 1985b]
Molecular weight in Xanthobacter sp.: 50000 Da (gel filtration) [Trower 1989]; 51000 Da (1 * 51000, SDS-PAGE) [Trower 1989, Trower 1985b]
pH optimum in Xanthobacter sp.: 6.5 [Trower 1985a]; 8.5-9 [Trower 1985a, Magor 1986]; 8.8 [Trower 1989, Trower 1985b]
pH range in Xanthobacter sp.: 6-11 (at pH 6.0 and 11.0: about 10% of activity maximum) [Trower 1989]
Temperature optimum in Xanthobacter sp.: 30 °C (assay at) [Trower 1989, Trower 1985b]
Storage in Xanthobacter sp.: -20°C, stable [Trower 1989, Trower 1985b]; 4°C, in presence of cyclohexane or 0.1 mM NADPH [Trower 1985b]

Protein in Ilyonectria destructans: G8H1L8 [Leipold 2012]
Substrates and products in Ilyonectria destructans: (1R)-bicyclo[2.2.1]heptane-2,5-dione + NADPH + O2 -> ? + NADP+ + H2O (74.4% of the activity with cyclohexanone) [Leipold 2012]; 2-hydroxycyclobutanone + NADPH + H+ + O2 -> 1-oxa-2-oxo-3-hydroxycyclopentane + NADP+ + H2O (67.3% of the activity with cyclohexanone) [Leipold 2012]; 2-methyl-cyclohexanone + NADPH + H+ + O2 -> 1-oxa-2-oxo-3-methylcycloheptane + NADP+ + H2O (79.2% of the activity with cyclohexanone) [Leipold 2012]; 2-methyl-cyclopentanone + NADPH + H+ + O2 -> 1-oxa-2-oxo-3-methylcyclohexane + NADP+ + H2O (60.5% of the activity with cyclohexanone) [Leipold 2012]; 2-phenylcyclohexanone + NADPH + H+ + O2 -> 1-oxa-2-oxo-3-phenylcycloheptane + NADP+ + H2O (11% of the activity with cyclohexanone) [Leipold 2012]; bicyclo[3.2.0]hept-2-en-6-one + NADPH + H+ + O2 -> 3,3a,6,6a-tetrahydro-1H-cyclopenta[c]furan-1-one + NADP+ + H2O (63% of the activity with cyclohexanone) [Leipold 2012]; cyclobutanone + NADPH + H+ + O2 -> 1-oxa-2-oxo-cyclopentane + NADP+ + H2O (86.9% of the activity with cyclohexanone) [Leipold 2012]; cyclobutyl methyl ketone + NADPH + O2 -> ? + NADP+ + H2O (17.5% of the activity with cyclohexanone) [Leipold 2012]; cycloheptanone + NADPH + H+ + O2 -> 1-oxa-2-oxo-cyclooctane + NADP+ + H2O (23.5% of the activity with cyclohexanone) [Leipold 2012]; cyclohexanone + NADPH + H+ + O2 -> epsilon-caprolactone + NADP+ + H2O (best substrate) [Leipold 2012]; cyclohexyl methyl ketone + NADPH + O2 -> ? + NADP+ + H2O (15.7% of the activity with cyclohexanone) [Leipold 2012]; cyclooctanone + NADPH + H+ + O2 -> 1-oxa-2-oxo-cyclononane + NADP+ + H2O (3.1% of the activity with cyclohexanone) [Leipold 2012]; cyclopentanone + NADPH + H+ + O2 -> 1-oxa-2-oxo-cyclohexane + NADP+ + H2O (11.3% of the activity with cyclohexanone) [Leipold 2012]; norcamphor + NADPH + O2 -> ? + NADP+ + H2O (74.8% of the activity with cyclohexanone) [Leipold 2012]
Cofactors in Ilyonectria destructans: no cofactor: NADH [Leipold 2012]; NADPH [Leipold 2012]
KM in Ilyonectria destructans: 0.007 mM for Cyclobutanone (pH 8.0, 25°C) [Leipold 2012]; 0.04 mM for cyclohexanone (pH 8.0, 25°C) [Leipold 2012]; 0.12 mM for 2-hydroxycyclobutanone (pH 8.0, 25°C) [Leipold 2012]; 0.33 mM for 2-phenylcyclohexanone (pH 8.0, 25°C) [Leipold 2012]; 0.88 mM for Cycloheptanone (pH 8.0, 25°C) [Leipold 2012]; 1.03 mM for Cyclooctanone (pH 8.0, 25°C) [Leipold 2012]; 4.66 mM for Cyclopentanone (pH 8.0, 25°C) [Leipold 2012]
kcat in Ilyonectria destructans: 0.68 s-1 for Cyclooctanone (pH 8.0, 25°C) [Leipold 2012]; 0.73 s-1 for 2-phenylcyclohexanone (pH 8.0, 25°C) [Leipold 2012]; 4.3 s-1 for Cycloheptanone (pH 8.0, 25°C) [Leipold 2012]; 4.5 s-1 for 2-hydroxycyclobutanone (pH 8.0, 25°C) [Leipold 2012]; 5.9 s-1 for Cyclopentanone (pH 8.0, 25°C) [Leipold 2012]; 6.8 s-1 for Cyclobutanone (pH 8.0, 25°C) [Leipold 2012]; 9.8 s-1 for cyclohexanone (pH 8.0, 25°C) [Leipold 2012]
kcat/KM in Ilyonectria destructans: 0.7 mM-1 s-1 for Cyclooctanone (pH 8.0, 25°C) [Leipold 2012]; 1.3 mM-1 s-1 for Cyclopentanone (pH 8.0, 25°C) [Leipold 2012]; 2.3 mM-1 s-1 for 2-phenylcyclohexanone (pH 8.0, 25°C) [Leipold 2012]; 4.9 mM-1 s-1 for Cycloheptanone (pH 8.0, 25°C) [Leipold 2012]; 38 mM-1 s-1 for 2-hydroxycyclobutanone (pH 8.0, 25°C) [Leipold 2012]; 238 mM-1 s-1 for cyclohexanone (pH 8.0, 25°C) [Leipold 2012]; 920 mM-1 s-1 for Cyclobutanone (pH 8.0, 25°C) [Leipold 2012]
Specific activity in Ilyonectria destructans: 6.8 µmol/min/mg (substrate cyclohexanone, pH 8.0, 25°C) [Leipold 2012]
Subunits in Ilyonectria destructans: monomer (1 * 61900, calculated, 1 * 54000, SDS-PAGE) [Leipold 2012]
Molecular weight in Ilyonectria destructans: 54000 Da (1 * 61900, calculated, 1 * 54000, SDS-PAGE) [Leipold 2012]; 61900 Da (1 * 61900, calculated, 1 * 54000, SDS-PAGE) [Leipold 2012]; 76000 Da (gel filtration) [Leipold 2012]
Cloning in Ilyonectria destructans: expression in Escherichia coli [Leipold 2012]
Names used in Ilyonectria destructans: CAMO [Leipold 2012]; cycloalkaone monooxygenase [Leipold 2012]

Protein in Arthrobacter sp.: low activity [Ougham 1982]; chnB (Q84H88) [Brzostowicz 2003]; A5HLX5, chnB (Q84H88) (A5HLX5: gene chnB; chnB (Q84H88): gene chnB) [Kim 2008]
Natural substrates and products in Arthrobacter sp.: cyclohexanone + NADPH + O2 -> 1-oxa-2-oxocycloheptane + NADP+ + H2O (pathway) [Ougham 1982]; cyclohexanone + NADPH + O2 -> hexano-6-lactone + NADP+ + H2O [Brzostowicz 2003]; cyclohexanone + NADPH + H+ + O2 -> epsilon-caprolactone + NADP+ + H2O [Kim 2008]
Substrates and products in Arthrobacter sp.: cyclohexanone + NADPH + O2 -> 6-hexanolide + NADP+ + H2O [Ougham 1982]; also oxidizes a large variety of cyclic and linear ketones [Brzostowicz 2003]; 1,2-cyclohexandione + NADPH + H+ + O2 -> ? + NADP+ + H2O (18% of the activity with cyclohexanone) [Kim 2008]; 1,2-cyclohexandione + NADPH + H+ + O2 -> ? + NADP+ + H2O (7% of the activity with cyclohexanone) [Kim 2008]; 1,3-cyclohexandione + NADPH + H+ + O2 -> ? + NADP+ + H2O (11% of the activity with cyclohexanone) [Kim 2008]; 1,3-cyclohexandione + NADPH + H+ + O2 -> ? + NADP+ + H2O (5% of the activity with cyclohexanone) [Kim 2008]; 1,4-cyclohexandione + NADPH + H+ + O2 -> ? + NADP+ + H2O (112% of the activity with cyclohexanone) [Kim 2008]; 1,4-cyclohexandione + NADPH + H+ + O2 -> ? + NADP+ + H2O (78% of the activity with cyclohexanone) [Kim 2008]; 2-methyl-cyclohexanone + NADPH + H+ + O2 -> 1-oxa-2-oxo-3-methylcycloheptane + NADP+ + H2O (89% of the activity with cyclohexanone) [Kim 2008]; 2-methyl-cyclohexanone + NADPH + H+ + O2 -> 1-oxa-2-oxo-3-methylcycloheptane + NADP+ + H2O (best substrate, 118% of the activity with cyclohexanone) [Kim 2008]; 2-methyl-cyclopentanone + NADPH + H+ + O2 -> 1-oxa-2-oxo-3-methylcyclohexane + NADP+ + H2O (98% of the activity with cyclohexanone) [Kim 2008]; cyclobutanone + NADPH + H+ + O2 -> 1-oxa-2-oxo-cyclopentane + NADP+ + H2O (4% of the activity with cyclohexanone) [Kim 2008]; cyclobutanone + NADPH + H+ + O2 -> 1-oxa-2-oxo-cyclopentane + NADP+ + H2O (92% of the activity with cyclohexanone) [Kim 2008]; cyclodecanone + NADPH + H+ + O2 -> 1-oxa-2-oxo-cycloundecane + NADP+ + H2O (4% of the activity with cyclohexanone) [Kim 2008]; cyclodecanone + NADPH + H+ + O2 -> 1-oxa-2-oxo-cycloundecane + NADP+ + H2O (5% of the activity with cyclohexanone) [Kim 2008]; cycloheptanone + NADPH + H+ + O2 -> 1-oxa-2-oxo-cyclooctane + NADP+ + H2O (108% of the activity with cyclohexanone) [Kim 2008]; cycloheptanone + NADPH + H+ + O2 -> 1-oxa-2-oxo-cyclooctane + NADP+ + H2O (80% of the activity with cyclohexanone) [Kim 2008]; cyclohexanone + NADPH + H+ + O2 -> epsilon-caprolactone + NADP+ + H2O (an asymmetric Baeyer-Villiger biooxidation, overview) [Kim 2008]; cyclohexanone + NADPH + H+ + O2 -> epsilon-caprolactone + NADP+ + H2O (best substrate, an asymmetric Baeyer-Villiger biooxidation, overview) [Kim 2008]; cyclooctanone + NADPH + H+ + O2 -> 1-oxa-2-oxo-cyclononane + NADP+ + H2O (18% of the activity with cyclohexanone) [Kim 2008]; cyclooctanone + NADPH + H+ + O2 -> 1-oxa-2-oxo-cyclononane + NADP+ + H2O (42% of the activity with cyclohexanone) [Kim 2008]
Substrates and products in Arthrobacter sp.: cyclopentanone + NADPH + H+ + O2 -> 1-oxa-2-oxo-cyclohexane + NADP+ + H2O (42% of the activity with cyclohexanone) [Kim 2008]; cyclopentanone + NADPH + H+ + O2 -> 1-oxa-2-oxo-cyclohexane + NADP+ + H2O (95% of the activity with cyclohexanone) [Kim 2008]; substrate specificity of the recombinant His-tagged enzyme, overview [Kim 2008]
Cofactors in Arthrobacter sp.: NADPH [Ougham 1982, Brzostowicz 2003, Kim 2008]; flavin [Brzostowicz 2003]
Specific activity in Arthrobacter sp.: 3.57 µmol/min/mg (with cyclohexanone as substrate, pH 7.5) [Brzostowicz 2003]; 24.75 µmol/min/mg (purified His-tagged recombinant enzyme) [Kim 2008]
Source tissue in Arthrobacter sp.: the organism is capable of growth on cyclohexanone as a sole carbon source [Kim 2008]
pH optimum in Arthrobacter sp.: 7 (His-tagged recombinant enzyme) [Kim 2008]
pH range in Arthrobacter sp.: 7-8.5 (70% of maximal activity at pH 7.0 within this range, His-tagged recombinant enzyme) [Kim 2008]
pH stability in Arthrobacter sp.: 6-8 (purified recombinant enzyme, 70% remaining activity after 24 h at 4°C) [Kim 2008]
Cloning in Arthrobacter sp.: expressed as His-tag fusion protein in Escherichia coli [Brzostowicz 2003]; gene chnB, genomic library screening, DNA and amino acid sequence determination and analysis, sequence comparisons, functional expression of His6-tagged enzyme in Escherichia coli strain BL21(DE3) [Kim 2008]
Purification in Arthrobacter sp.: recombinant enzyme using His-tag [Brzostowicz 2003]; recombinant His6-tagged enzyme 8.3fold from Escherichia coli strain BL21(DE3) by nickel affinity chromatography [Kim 2008]
Names used in Arthrobacter sp.: ChnB [Brzostowicz 2003]; CHMO [Kim 2008]

Protein in Thermocrispum municipale: A0A1L1QK39 [Romero 2016, Aalbers 2017, Sole 2019, de Gonzalo 2018]
Substrates and products in Thermocrispum municipale: 2 thioanisole + NADPH + H+ + O2 -> (R)-thioanisole sulfoxide + (S)-thioanisole sulfoxide + 2 NADP+ + 2 H2O (the enzyme produces both enantiomers, leading to an ee of only 16% for the (R)-sulfoxide) [Romero 2016]; 2-butanone + NADPH + H+ + O2 -> ethyl acetate + NADP+ + H2O (the ratio between the products methyl propanoate and ethyl acetate was found to be about 3:7 in the absence of any cosolvent. The effect of various solvents at 15% concentration is inspected. The strongest effect on regioselectivity is observed with 2-methyl-1,3-dioxolane (15%), which leads to almost exclusive production of ethyl acetate. 1,3-Dioxane and 1,4-dioxane have a more moderate influence, since about 40% of the total product is methyl propanoate. 30% methanol or ethanol as cosolvents have a negligible effect on enzyme regioselectivity) [Romero 2016]; 2-butanone + NADPH + H+ + O2 -> methyl propanoate + NADP+ + H2O (the ratio between the products methyl propanoate and ethyl acetate was found to be about 3:7 in the absence of any cosolvent. The effect of various solvents at 15% concentration is inspected. The strongest effect on regioselectivity is observed with 2-methyl-1,3-dioxolane (15%), which leads to almost exclusive production of ethyl acetate. 1,3-Dioxane and 1,4-dioxane have a more moderate influence, since about 40% of the total product is methyl propanoate. 30% methanol or ethanol as cosolvents have a negligible effect on enzyme regioselectivity) [Romero 2016]; acetophenone + NADPH + H+ + O2 -> ? [Romero 2016]; bicyclo[3.2.0]hept-2-en-6-one + NADPH + H+ + O2 -> ? (the enzyme produces all four possible lactones) [Romero 2016]; cyclobutanone + NADPH + H+ + O2 -> ? [Romero 2016]; cyclohexanone + NADPH + H+ + O2 -> hexano-6-lactone + NADP+ + H2O [Romero 2016, Aalbers 2017]; cyclopentanone + NADPH + H+ + O2 -> ? [Romero 2016]; phenylacetone + NADPH + H+ + O2 -> ? [Romero 2016]; 3,3,5-trimethyl-cyclohexanone + NADPH + H+ + O2 -> trimethyl-epsilon-caprolactone + NADP+ + H2O [Sole 2019]; (ethylsulfanyl)benzene + NADPH + H+ + O2 -> (R)-ethyl phenyl sulfoxide + NADP+ + H2O [de Gonzalo 2018]; (propylsulfanyl)benzene + NADPH + H+ + O2 -> (R)-propyl phenyl sulfoxide + NADP+ + H2O [de Gonzalo 2018]; 2-(methylsulfanyl)naphthalene + NADPH + H+ + O2 -> 2-(methanesulfinyl)naphthalene + NADP+ + H2O [de Gonzalo 2018]; 2-chlorothioanisole + NADPH + H+ + O2 -> 1-(methanesulfinyl)-2-chlorobenzene + NADP+ + H2O [de Gonzalo 2018]; 4-methoxythioanisole + NADPH + H+ + O2 -> 1-(methanesulfinyl)-4-methoxybenzene + NADP+ + H2O [de Gonzalo 2018]
Substrates and products in Thermocrispum municipale: thioanisole + NADPH + H+ + O2 -> (R)-methyl phenyl sulfoxide + NADP+ + H2O [de Gonzalo 2018]; [(2-chloroethyl)sulfanyl]benzene + NADPH + H+ + O2 -> (R)-2-chloroethyl phenyl sulfoxide + NADP+ + H2O [de Gonzalo 2018]; [(2-hydroxyethyl)sulfanyl]benzene + NADPH + H+ + O2 -> (R)-2-hydroxyethyl phenyl sulfoxide + NADP+ + H2O [de Gonzalo 2018]
KM in Thermocrispum municipale: 0.02 mM for Cyclopentanone (pH 7.0, 25°C) [Romero 2016]; 0.2 mM for phenylacetone (pH 7.0, 25°C) [Romero 2016]; 0.5 mM for 2-butanone (pH 7.0, 25°C) [Romero 2016]; 5 mM for acetophenone (pH 7.0, 25°C) [Romero 2016]
kcat in Thermocrispum municipale: 0.1 s-1 for acetophenone (pH 7.0, 25°C) [Romero 2016]; 0.4 s-1 for 2-butanone (pH 7.0, 25°C) [Romero 2016]; 1 s-1 for phenylacetone (pH 7.0, 25°C) [Romero 2016]; 2 s-1 for cyclohexanone (pH 7.0, 25°C) [Romero 2016]; 2 s-1 for Cyclopentanone (pH 7.0, 25°C) [Romero 2016]; 2 s-1 for thioanisole (pH 7.0, 25°C) [Romero 2016]; 2 s-1 for Cyclobutanone (pH 7.0, 25°C) [Romero 2016]; 2 s-1 for bicyclo[3.2.0]hept-2-en-6-one (pH 7.0, 25°C) [Romero 2016]
kcat/KM in Thermocrispum municipale: 0.02 mM-1 s-1 for acetophenone (pH 7.0, 25°C) [Romero 2016]; 1 mM-1 s-1 for 2-butanone (pH 7.0, 25°C) [Romero 2016]; 5 mM-1 s-1 for phenylacetone (pH 7.0, 25°C) [Romero 2016]; 100 mM-1 s-1 for Cyclopentanone (pH 7.0, 25°C) [Romero 2016]
Thermal stability in Thermocrispum municipale: 45 °C (the enzyme displays 58% residual activity after 5.5 h at 45°C) [Romero 2016]; 48 °C (Tm-value) [Romero 2016]
Organic solvents in Thermocrispum municipale: acetonitrile (25 min incubation in 14% acetonitrile at 20°C, enzyme retain more than 80% of its activity) [Romero 2016]
Cloning in Thermocrispum municipale: alcohol dehydrogenase(Mesotoga infera)/cyclohexanone monooxygenase(Thermocrispum municipale) fusion construct expressed in Escherichia coli cells [Aalbers 2017]; expression in Escherichia coli [Sole 2019]
Purification in Thermocrispum municipale: alcohol dehydrogenase(Mesotoga infera)/cyclohexanone monooxygenase(Thermocrispum municipale) fusion construct expressed in Escherichia coli cells [Aalbers 2017]
Application in Thermocrispum municipale: synthesis (a fusion protein that can convert cyclohexanol to epsilon-caprolactone in vitro is created. The alcohol dehydrogenase(Mesotoga infera)/cyclohexanone monooxygenase(Thermocrispum municipale) fusion construct is expressed in Escherichia coli cells. By circumventing substrate and product inhibition, a more than 99% conversion of 200 mM cyclohexanol can be achieved in 24 h, with more than 13000 turnovers per fusion enzyme molecule) [Aalbers 2017]; synthesis (synthesis of trimethyl-epsilon-caprolactone using cyclohexanone monooxygenase immobilized on Mana-agarose and a highly active glucose dehydrogenase for cofactor regeneration. A biocatalyst yield of 37.3 g trimethyl-epsilon-caprolactone per g of CHMO and 474.2 g trimethyl-epsilon-caprolactone per g of glucose dehydrogenase are obtained) [Sole 2019]
Names used in Thermocrispum municipale: CHMO [Romero 2016, Aalbers 2017, de Gonzalo 2018]

Protein in Nocardia globerula: studied in [Donoghue 1976]; enzyme exists in 2 electrophoretically distinct isoforms: type 1 and type 2 [Norris 1976]
Substrates and products in Nocardia globerula: (+)-camphor + NADPH + O2 -> ? [Donoghue 1976]; (+)-dihydrocarvone + NADPH + O2 -> ? [Donoghue 1976]; 2-hydroxycyclohexanone + NADPH + O2 -> 1-oxa-2-oxo-3-hydroxycycloheptane + NADP+ + H2O [Donoghue 1976, Norris 1976]; 2-methylcyclohexanone + NADPH + O2 -> 1-oxa-2-oxo-3-methylcycloheptane + NADP+ + H2O [Donoghue 1976, Norris 1976]; 4-hydroxycyclohexanone + NADPH + O2 -> 1-oxa-2-oxo-5-hydroxycycloheptane + NADP+ + H2O [Donoghue 1976]; 4-methylcyclohexanone + NADPH + O2 -> 1-oxa-2-oxo-5-methylcycloheptane + NADP+ + H2O [Donoghue 1976]; cuprizone + NADPH + O2 -> ? [Donoghue 1976]; cyclobutanone + NADPH + O2 -> 1-oxa-2-oxo-cyclopentane + NADP+ + H2O [Donoghue 1976, Norris 1976]; cycloheptanone + NADPH + O2 -> 1-oxa-2-oxo-cyclooctane + NADP+ + H2O [Donoghue 1976, Norris 1976]; cyclohexan-1,2-dione + NADPH + O2 -> 1-oxa-2,3-dioxo-cycloheptane + NADP+ + H2O [Donoghue 1976]; cyclohexanone + NADPH + O2 -> 6-hexanolide + NADP+ + H2O [Donoghue 1976, Norris 1976]; cyclooctanone + NADPH + O2 -> 1-oxa-2-oxo-cyclononane + NADP+ + H2O [Donoghue 1976, Norris 1976]; cyclopentanone + NADPH + O2 -> 1-oxa-2-oxo-cyclohexane + NADP+ + H2O [Donoghue 1976, Norris 1976]; norcamphor + NADPH + O2 -> ? [Donoghue 1976]
Cofactors in Nocardia globerula: FAD [Donoghue 1976]; NADPH [Donoghue 1976]; FAD (0.62 mol of FAD per mol of holoenzyme type 1, 0.75 mol of FAD per mol of holoenzyme type 2) [Norris 1976]; NADPH (absolutely specific for NADPH as electron donor) [Norris 1976]
Inhibitors (-) in Nocardia globerula: 5,5'-dithiobis(2-nitrobenzoate) [Donoghue 1976]; Bathocuproine (slight inhibition) [Donoghue 1976]; EDTA [Donoghue 1976]; iodoacetamide [Donoghue 1976]; NADPH protects against sulfhydryl active agents [Donoghue 1976]; p-hydroxymercuribenzoate [Donoghue 1976]
KM in Nocardia globerula: 0.0185 mM for NADPH (isozyme type 1) [Norris 1976]; 0.02 mM for NADPH (isozyme type 2) [Norris 1976]
Specific activity in Nocardia globerula: 9.9 µmol/min/mg (purified enzyme) [Donoghue 1976]
Localisation in Nocardia globerula: cytoplasm [Norris 1976]
Subunits in Nocardia globerula: monomer (1 * 58000-59000, SDS-PAGE) [Donoghue 1976, Norris 1976]
Molecular weight in Nocardia globerula: 53000 Da (low speed sedimentation without reaching equilibrium) [Donoghue 1976]
pH optimum in Nocardia globerula: 8.4 [Donoghue 1976]; 7.5-10.1 (broad, isozyme type 2) [Norris 1976]; 8 (sharp, isozyme type 1) [Norris 1976]
pH range in Nocardia globerula: 6-10.5 (pH 6.0: about 40% of activity maximum with isozymes type 1 and type 2, pH 10.5: about 10% of activity maximum with isozyme type 1, about 60% of activity maximum with isozyme type 2) [Norris 1976]
Temperature optimum in Nocardia globerula: 30 °C (assay at) [Donoghue 1976]
Thermal stability in Nocardia globerula: 40 °C (2 min, 40% loss of activity for isozyme type 1, 7% loss of activity for isozyme type 2) [Norris 1976]; 45 °C (1 min, 40% loss of activity for isozyme type 1, 18% loss of activity for isozyme type 2) [Norris 1976]
Storage in Nocardia globerula: -25°C, pH 7.1 [Donoghue 1976]
Oxidation stability in Nocardia globerula: enzyme is reduced by visible light in presence of EDTA under anaerobic conditions [Donoghue 1976]
Crystal structure in Nocardia globerula: microdialysis method, saturated ammonium sulfate solution [Donoghue 1976]

Protein in Rhodococcus sp. HI-31: chnB (C0STX7) [Mirza 2009, Yachnin 2014, Fuerst 2019]
Natural substrates and products in Rhodococcus sp. HI-31: cyclohexanone + NADPH + H+ + O2 -> hexano-6-lactone + NADP+ + H2O [Mirza 2009]
Substrates and products in Rhodococcus sp. HI-31: (2R,6S)-2,6-dimethylcyclohexanone + NADPH + H+ + O2 -> cis-3, 7-dimethyl-2-oxepanone + NADP+ + H2O [Mirza 2009]; 1,4-dioxaspiro[4.5]decan-8-one + NADPH + H+ + O2 -> 1,4,8-trioxa-spiro[4,6]undecan-9-one + NADP+ + H2O [Mirza 2009]; 2,2,6-trimethylcyclohexanone + NADPH + H+ + O2 -> 3,7,7-trimethyloxepan-2-one + NADP+ + H2O [Mirza 2009]; 2-hexylcyclopentanone + NADPH + H+ + O2 -> 6-hexyl-tetrahydro-pyran-2-one + NADP+ + H2O [Mirza 2009]; 2-phenylcyclohexanone + NADPH + H+ + O2 -> 3-phenyloxepan-2-one + NADP+ + H2O [Mirza 2009]; 3,3,5-trimethylcyclohexanone + NADPH + H+ + O2 -> 4,6,6-trimethyloxepan-2-one + 4,4,6-trimethyloxepan-2-one + NADP+ + H2O [Mirza 2009]; 3,4-dihydronaphthalen-2(1H)-one + NADPH + H+ + O2 -> 8,9-dihydro-5H-7-oxa-benzocyclo-hepten-6-one + NADP+ + H2O [Mirza 2009]; 4-tert-butylcyclohexanone + NADPH + H+ + O2 -> 5-t-butyl-2-oxepanone + NADP+ + H2O [Mirza 2009]; octahydronaphthalen-1(2H)-one + NADPH + H+ + O2 -> octahydro-benzo[b]oxepin-2-one + octahydro-benzo[c]oxepin-1-one + NADP+ + H2O [Mirza 2009]; octahydronaphthalen-2(1H)-one + NADPH + H+ + O2 -> cis-octahydro-benzo[c]oxepin-3-one + trans-octahydro-benzo[c]oxepin-3-one + cis-octahydro-7-oxa-benzocyclohepten-6-one + NADP+ + H2O [Mirza 2009]; cyclohexanone + NADPH + H+ + O2 -> hexano-6-lactone + NADP+ + H2O [Fuerst 2019]
Cofactors in Rhodococcus sp. HI-31: FAD [Mirza 2009]; NADPH [Mirza 2009]
Inhibitors (-) in Rhodococcus sp. HI-31: NADP+ [Mirza 2009]
Ki in Rhodococcus sp. HI-31: 0.115 mM for NADP+ (wild type enzyme, 0.1 mM cyclohexanone, 50 mM Tris-HCl buffer (pH 9.0), 25°C) [Mirza 2009]; 0.39 mM for NADP+ (mutant W492A, 0.1 mM cyclohexanone, 50 mM Tris-HCl buffer (pH 9.0), 25°C) [Mirza 2009]
KM in Rhodococcus sp. HI-31: 0.006 mM for NADPH (mutant W492A, 0.1 mM cyclohexanone, 50 mM Tris-HCl buffer (pH 9.0), 25°C) [Mirza 2009]; 0.014 mM for NADPH (wild type enzyme, 0.1 mM cyclohexanone, 50 mM Tris-HCl buffer (pH 9.0), 25°C) [Mirza 2009]
kcat in Rhodococcus sp. HI-31: 4.9 s-1 for cyclohexanone (mutant E91Q/D95H/A115V/R280Y/N431Y/Q439P/A455V/S534R, pH 7.5, temperature not specified in the publication) [Fuerst 2019]; 9.2 s-1 for cyclohexanone (wild-type, pH 7.5, temperature not specified in the publication) [Fuerst 2019]
Specific activity in Rhodococcus sp. HI-31: 0.85 µmol/min/mg (mutant W492A, cyclohexanone, 50 mM Tris-HCl buffer (pH 9.0), 0.1 mM NADPH, 25°C) [Mirza 2009]; 6 µmol/min/mg (wild type enzyme, cyclohexanone, 50 mM Tris-HCl buffer (pH 9.0), 0.1 mM NADPH, 25°C) [Mirza 2009]
Function in Rhodococcus sp. HI-31: metabolism (flavoprotein that carries out the archetypical Baeyer-Villiger oxidation of a variety of cyclic ketones into lactones, size and shape of substrate binding pocket are adjustable to accommodate a diverse range of substrates) [Mirza 2009]
Variants in Rhodococcus sp. HI-31: W492A (14% activity with cyclohexanone compared to wild type enzyme) [Mirza 2009]; E91Q/A115V/R280Y/N431Y/Q439P/A455V/S534R (most stable mutant found, increase in unfolding temperature of 13 K and an approximately 33fold increase in half-life at 30°C) [Fuerst 2019]; E91Q/D95H/A115V/Q191M/R280Y/N431Y/Q439P/A455V/S534R (increase in melting temperature of 15 K, highly diminished activity) [Fuerst 2019]; E91Q/D95H/A115V/R280Y/N431Y/Q439P/A455V/S534R (increase in melting temperature of 13 K, highly active) [Fuerst 2019]; Q409P/N431Y/A115V/A455V (increase in melting temperature of 6.3 K) [Fuerst 2019]
Subunits in Rhodococcus sp. HI-31: monomer (1 * x, 540 residues, 0.94 mol FAD per mol enzyme) [Mirza 2009]
Thermal stability in Rhodococcus sp. HI-31: 36 °C (melting temperature of wild-type) [Fuerst 2019]; 48.8 °C (melting temperature of mutant E91Q/D95H/A115V/R280Y/N431Y/Q439P/A455V/S534R) [Fuerst 2019]
Crystal structure in Rhodococcus sp. HI-31: enzyme in complex with FAD and NADP+ in 2 distinct states, hanging drop or sitting drop vapor diffusion methods, crystal form I with 0.2 M sodium acetate trihydrate, 0.1 M sodium cacodylate pH 6.5, and 30% PEG 8000, for crystal form II with 0.2 M magnesium acetate tetrahydrate, 0.1 M sodium cacodylate pH 6.5, and 20% PEG 8000 [Mirza 2009]; sitting drop vapor diffusion method. Two crystal structures of cyclohexanone monooxygenase with its product, epsilon-caprolactone, bound: the CHMO(Tight) and CHMO(Loose) structures. The CHMO(Tight) structure represents the enzyme state in which substrate acceptance and stereospecificity is determined, providing a foundation for engineering BVMOs with altered substrate spectra and/or stereospecificity. The CHMO(Loose) structure is the first structure where the product is solvent accessible. This structure represents the enzyme state upon binding and release of the substrate and product [Yachnin 2014]
Cloning in Rhodococcus sp. HI-31: gene amplification, cloning in pUC19 vector, transformation in Escherichia coli DH5 of plasmid pCMR100 containing the complete gene chnB1 (1620 bp), amplification of fragment carrying chnB1, cloning into plasmid pSD80 to result in pSDRmchnB1, overexpressed in Escherichia coli BL21 (DE3) [Mirza 2009]; expression in Escherichia coli [Yachnin 2014]
Purification in Rhodococcus sp. HI-31: crude extract of Rhodococcus cells is partially purified using ammonium sulfate fractionation (50-70%), chromatography on Butyl-Toyopearl 650S with a linear gradient of 30%-0% (NH4)2SO4, and gel filtration on a Sephadex G-150 column. Purification of the recombinant enzyme: cells centrifuged and lysed with a French press, crude extract centrifuged, supernatant loaded on a DEAE-Sepharose FF column equilibrated with 50 mM sodium phosphate buffer (pH 7.0), elution with 0-0.2 M NaCl gradient, ammonium sulfate added to active fractions (30%), loaded onto a Butyl-S-Sepharose 6 FF column equilibrated with 30% ammonium sulfate in 50 mM sodium phosphate buffer (pH 7.0), elution with 30-0% ammonium sulfate gradient, active fractions pooled, concentrated, applied to two combined Superose 6 HR (10/300)/Superose 12 HR (10/300) gel filtration columns equilibrated with 50 mM sodium phosphate buffer (pH 7.0) containing 150 mM NaCl, elution with same buffer, pooled, concentrated with YM 10 membrane [Mirza 2009]
Names used in Rhodococcus sp. HI-31: CHMO (2 cyclohexanone monooxygenase related genes chnB1 and chnB2) [Mirza 2009]; chnB1 protein [Mirza 2009]; cyclohexanone monooxygenase [Mirza 2009]; ChnB [Fuerst 2019]

References:
[Trower 1985a] Trower, M.K.; Buckland, R.M.; Higgins, R.; Griffin, M. Isolation and characterization of a cyclohexane-metabolizing Xanthobacter sp. (1985), Appl. Environ. Microbiol., 49, 1282-1289.
[Trower 1989] Trower, M.K.; Buckland, R.M.; Griffin, M. Characterization of an FMN-containing cyclohexanone monooxygenase from a cyclohexane-grown Xanthobacter sp (1989), Eur. J. Biochem., 181, 199-206.
[Magor 1986] Magor, A.M.; Warburton, J.; Trower, M.K.; Griffin, M. Comparative study of the ability of three Xanthobacter species to metabolize cycloalkanes (1986), Appl. Environ. Microbiol., 52, 665-671.
[Trower 1985b] Trower, M.K.; Buckland, R.M.; Griffin, M. Characterization of a cyclohexane hydrolase and a cyclohexanone mono-oxygenase from a cyclohexane-degrading Xanthobacter sp. (1985), Biochem. Soc. Trans., 13, 463-464.
[Ougham 1982] Ougham, H.J.; Trudgill, P.W. Metabolism of cyclohexaneacetic acid and cyclohexanebutyric acid by Arthrobacter sp. strain CA1 (1982), J. Bacteriol., 150, 1172-1182.
[Donoghue 1976] Donoghue, N.A.; Norris, D.B.; Trudgill, P.W. The purification and properties of cyclohexanone oxygenase from Nocardia globerula CL1 and Acinetobacter NCIB 9871 (1976), Eur. J. Biochem., 63, 175-192.
[Norris 1976] Norris, D.B.; Trudgill, P.W. Multiple forms of cyclohexanone oxygenase from Nocardia globerula CL1 (1976), Eur. J. Biochem., 63, 193-198.
[Brzostowicz 2003] Brzostowicz, P.C.; Walters, D.M.; Thomas, S.M.; Nagarajan, V.; Rouviere, P.E. mRNA differential display in a microbial enrichment culture: simultaneous identification of three cyclohexanone monooxygenases from three species (2003), Appl. Environ. Microbiol., 69, 334-342.
[Kim 2008] Kim, Y.; Jung, S.; Chung, Y.; Yu, C.; Rhee, I. Cloning and characterization of a cyclohexanone monooxygenase gene from Arthrobacter sp. L661 (2008), Biotechnol. Bioprocess Eng., 13, 40-47.
[Mirza 2009] Mirza, I.A.; Yachnin, B.J.; Wang, S.; Grosse, S.; Bergeron, H.; Imura, A.; Iwaki, H.; Hasegawa, Y.; Lau, P.C.; Berghuis, A.M. Crystal structures of cyclohexanone monooxygenase reveal complex domain movements and a sliding cofactor (2009), J. Am. Chem. Soc., 131, 8848-8854.
[Leipold 2012] Leipold, F.; Wardenga, R.; Bornscheuer, U.T. Cloning, expression and characterization of a eukaryotic cycloalkanone monooxygenase from Cylindrocarpon radicicola ATCC 11011 (2012), Appl. Microbiol. Biotechnol., 94, 705-717.
[Yachnin 2014] Yachnin, B.J.; McEvoy, M.B.; MacCuish, R.J.; Morley, K.L.; Lau, P.C.; Berghuis, A.M. Lactone-bound structures of cyclohexanone monooxygenase provide insight into the stereochemistry of catalysis (2014), ACS Chem. Biol., 9, 2843-2851 .
[Romero 2016] Romero, E.; Castellanos, J.R.; Mattevi, A.; Fraaije, M.W. Characterization and crystal structure of a robust cyclohexanone monooxygenase (2016), Angew. Chem. Int. Ed. Engl., 55, 15852-15855 .
[Aalbers 2017] Aalbers, F.S.; Fraaije, M.W. Coupled reactions by coupled enzymes alcohol to lactone cascade with alcohol dehydrogenase-cyclohexanone monooxygenase fusions (2017), Appl. Microbiol. Biotechnol., 101, 7557-7565 .
[Sole 2019] Sole, J.; Brummund, J.; Caminal, G.; Schuerman, M.; Alvaro, G.; Guillen, M. Trimethyl-epsilon-caprolactone synthesis with a novel immobilized glucose dehydrogenase and an immobilized thermostable cyclohexanone monooxygenase (2019), Appl. Catal. B, 585, 117187 .
[Fuerst 2019] Fuerst, M.J.L.J.; Boonstra, M.; Bandstra, S.; Fraaije, M.W. Stabilization of cyclohexanone monooxygenase by computational and experimental library design (2019), Biotechnol. Bioeng., 116, 2167-2177 .
[de Gonzalo 2018] de Gonzalo, G.; Franconetti, A. Enantioselective sulfoxidations employing the thermostable cyclohexanone monooxygenase from Thermocrispum municipale (2018), Enzyme Microb. Technol., 113, 24-28 .